Regulator: PPP2R2B
Type: protein
Organism: Homo sapiens
Identifier: Q00005
Protein name: Serine/threonine-protein phosphatase 2A 55 kDa regulatory subunit B beta isoform

Targets:
1. PPP2R2B down-regulates the activity of PDPK1 by binding. PMID 21075311
2. PPP2R2B is a component of PP2Ca_R1A_Bd (complex). PMID 23454242